RosR regulon
Corynebacterium diphtheriae NCTC 13129, RegPrecise 3

Biological process: Peroxide stress response
Effector: Hydrogen peroxide; Manganese ion, (Mn2+); Iron ion, (Fe2+)
Regulator family: MarR
Regulator locus tag: DIP1028
Regulog: RosR - Corynebacteriaceae
Regulator type: Transcription factor
Regulation mode: repressor
Size: 5 genes in 4 operons
Method: comparative genomics reconstruction; positions are relative to the first gene's start codon

Regulated operons:
- cg1322. Site: TTGTTGACACGTCAATTG at -147 (score 5.1). Genes: cg1322 (DIP1027): Predicted polyisoprenoid-binding protein.
- ywcH-msuE. Site: TTGTTGATATGTCATATA at -66 (score 5.8). Genes: ywcH (DIP1436): Predicted monooxygenase; msuE (DIP1437): FMN reductase (EC 1.5.1.29).
- poxB. Site: TTGAGGTCATATCCACGT at -395 (score 3.6). Genes: poxB (DIP1952): Pyruvate oxidase (EC 1.2.2.2).
- yqjG. Site: TTGTTGATATGTCCACAC at 19 (score 5.5). Genes: yqjG (DIP1093): Glutathione S-transferase domain protein.
